Reaction: S-Adenosyl-L-methionine + (R,S)-Isoorientaline <-> S-Adenosyl-L-homocysteine + Pseudocodamine (SABIO-RK)
MetaNetX Reaction: MNXR131465

Papaver somniferum: (RS)-norcoclaurine 6-O-methyltransferase (EC 2.1.1.128), 6OMT (Q6WUC1). Source: (R,S)-Reticuline 7-O-methyltransferase and (R,S)-norcoclaurine 6-O-methyltransferase of Papaver somniferum - cDNA cloning and characterization of methyl transfer enzymes of alkaloid biosynthesis in opium poppy (PMID 14675446).
  - (R,S)-Isoorientaline + S-Adenosyl-L-methionine => Pseudocodamine + S-Adenosyl-L-homocysteine; recombinant; pH 8, 35 °C; Km(S-Adenosyl-L-methionine) 0.00028 M, kcat 0.03 s^-1, concentration((R,S)-Isoorientaline) 0 to 0.0004 M, Km((R,S)-Isoorientaline) 2.9e-05 M, concentration(S-Adenosyl-L-methionine) 0 to 0.0004 M, kcat/Km((R,S)-Isoorientaline) 1000 M^-1 s^-1, Vmax 2e-12 mol/s